Pathway figure: Protection of Cholinergic Neurons against Zinc Toxicity by Glial Cells in Thiamine-Deficient Media
Paper: PMC8705960
